IGHV3-15 (Homo sapiens): relations recorded in Comparative Toxicogenomics Database

IGHV3-15 is affected by 2,2',4,4'-Tetrabromodiphenyl ether [PMID 31675489]; 2,4,6-tribromophenol [PMID 31675489]; 2,4-dibromophenyl 2,4,6-tribromophenyl ether [PMID 31675489]; 3,3',5,5'-tetrabromobisphenol A [PMID 31675489]; bisphenol A [PMID 31675489]; decabromodiphenyl ether [PMID 31675489].